Complex: Anti-Sm protein complex
Species: Homo sapiens
Database: CORUM
Functions: cytoplasm; protein methylation
Purification: anti bait coimmunoprecipitation
Reference: PMID 11713266

Subunits (7):
- SMN1 (survival of motor neuron 1, telomeric): Survival motor neuron protein
- GEMIN2 (gem nuclear organelle associated protein 2): Gem-associated protein 2
- SNRPB (small nuclear ribonucleoprotein polypeptides B and B1): Small nuclear ribonucleoprotein-associated proteins B and B'
- DDX20 (DEAD-box helicase 20): Probable ATP-dependent RNA helicase DDX20
- CLNS1A (chloride nucleotide-sensitive channel 1A): Methylosome subunit pICln
- PRMT5 (protein arginine methyltransferase 5): Protein arginine N-methyltransferase 5
- GEMIN4 (gem nuclear organelle associated protein 4): Gem-associated protein 4
